Trimethylsulfonium (cpd00740) in ModelSEED biochemistry

formula C3H9S, charge 1, mass 77.0; SMILES C[S+](C)C; InChIKey NRZWQKGABZFFKE-UHFFFAOYSA-N

Synonyms: trimethyl sulfonium

KEGG C01008; MetaCyc TRIMETHYLSULFONIUM; ChEBI 17434

Formed in:
- S-Adenosyl-L-methionine + Methyl sulfide <=> S-Adenosyl-homocysteine + Trimethylsulfonium (rxn01874, EC 2.1.1.96)
- H+ [inside] + Trimethylsulfonium [outside] <=> H+ [outside] + Trimethylsulfonium [inside] (rxn29263)
- Trimethylsulfonium [outside] <=> Trimethylsulfonium [inside] (rxn29672)
Consumed in:
- Tetrahydrofolate + Trimethylsulfonium <=> H+ + 5-Methyltetrahydrofolate + Methyl sulfide (rxn01875, EC 2.1.1.19)
- Tetrahydrofolate + Trimethylsulfonium <=> 5-Methyltetrahydrofolate + CPD-7670 (rxn30572, EC 2.1.1.19-)
- Trimethylsulfonium + THF-GLU-N <=> H+ + Methyl sulfide (rxn45507, EC 2.1.1.19)